Candidate Homo sapiens genes, from OCR of the figure and alias matching: MROS, HIF1A, PDK1, MFF, ULK1, MFN2

Caption: EVs cause changes in the mitochondrial function of the receptor cells by releasing the contents to the target cells, thus changing the fate of the cells. (1) EVs and their active molecules enhance the glycolysis of recipient cells by binding PHD2 and preventing the degradation of HIF-1α, which inhibits TCA cycle by inducing PDK1 that inhibits pyruvate dehydrogenase (PDH) activity; (2) EVs activate PGC-1α by directly targeting or through AMPK, which promotes mitochondrial biogenesis by interacting with PPARγ, ERRs, or NRF; (3) EVs activate AMPK, which regulates mitophagy and mitochondrial fission by activating ULK1 and directly phosphorylates MFF through DRP1, respectively; (4) EVs affect endoplasmic reticulum stress through Fas ligand receptor pathway, which promotes the production of mitochondrial ROS and ultimately affects mitochondrial function. In addition, mROS is regulated by mitochondrial metabolism, mitochondrial biogenesis, mitochondrial fission and fusion and mitophagy, and mROS can also regulate AMPK activation. MFN1/2 mitofusin 1/2, OPA1 optic atrophy 1, DRP1 dynamin-related protein 1, MFF mitochondrial fission factor, ULK1 unc-51 like autophagy activating kinase 1, NRF nuclear respiratory factors, PPARγ proliferator-activated receptor-γ co-activator 1α (PGC1α), ERRs estrogen-related receptors, TCA tricarboxylic acid, ETC electron transport chain, HIF hypoxia inducible factor, AMPK adenosine monophosphate‑activated protein kinase, SIRT sirtuin, mROS mitochondrial reactive oxygen species, mTOR mammalian target of rapamycin, mTORC1 complex 1, PHD prolylhydroxylases, pyruvate dehydrogenase kinase1 (PDK1), PDH pyruvate dehydrogenase.
Paper: The effect of extracellular vesicles on the regulation of mitochondria under hypoxia. Yaodan Zhang, et al. Cell Death Dis. 2021 Apr;12(4):358. PMC8024302, F5
Pathway figure: Effect of extracellular vesicles on the regulation of mitochondria under hypoxia
